Heptose Sounds the Alarm: Innate Sensing of a Bacterial Sugar Stimulates Immunity
Heptose Sounds the Alarm: Innate Sensing of a Bacterial Sugar Stimulates Immunity. Ryan G. Gaudet, et al. PLoS Pathog. 2016 Sep;12(9):e1005807. PMC5033458, F1

(A) Gram-negative bacteria possess a unique branch from the pentose phosphate pathway (PPP) that generates ADP- heptose precursors (ADP-hep) for incorporation of heptose (green hexagon) into the inner core of the LPS structure. Hep-1,7-PP (HBP) is synthesized in the second step of this pathway and is released from bacteria during growth or lysis. (B) Summary of the manners by which gram-negative bacteria can present HBP to mammalian cells and activate the TIFA-signaling pathway. TIFA is an intrinsic anti-parallel dimer, possessing a Threonine residue (Thr9), a central forkhead domain (FHA), and a C-terminal TRAF6 binding site (T6BP; green rectangle). Upon HBP detection, Thr9 is phosphorylated, driving head-to tail oligomerization via intermolecular pThr9-FHA interactions. TIFA oligomers or the ‘TIFAsome’ recruits and activates TRAF6, driving canonical NF-κB activation and inflammatory signaling. Inset fluorescence micrograph depicts HBP-induced TIFAsome formation (green, white arrow) in human colonic epithelial cells treated with HBP for 2 hours. Nucleus is stained with DAPI (blue), scale bar 5 μm.
